MNXR162189: Phospholipase D (22:6(4Z,7Z,10Z,13Z,16Z,19Z)/16:0) (phosphatidylethanolamine)

Reaction: 1-4,7,10,13,16,19-docosahexaenoyl-2-hexadecanoyl-sn-glycerol-3-phosphate (MNXM1093584) + ethanolamine (MNXM218) = Phosphatidylethanolamine(22:6(4Z,7Z,10Z,13Z,16Z,19Z)/16:0) (MNXM1093912) + H2O (WATER)
Not balanced or not checked.

The same reaction in each source database:
- BiGG PLDPE_DHA_PALM_c (Phospholipase D (22:6(4Z,7Z,10Z,13Z,16Z,19Z)/16:0) (phosphatidylethanolamine)): Ethanolamine + H+ + 1-4,7,10,13,16,19-docosahexaenoyl-2-hexadecanoyl-sn-glycerol-3-phosphate = H2O H2O + Phosphatidylethanolamine(22:6(4Z,7Z,10Z,13Z,16Z,19Z)/16:0)
